Pathway: menaquinone biosynthesis
Organism: Burkholderia mallei (strain SAVP1)

Class: Quinol/quinone metabolism

Sub-pathway: menaquinol from 1,4-dihydroxy-2-naphthoate
Step 2 of 2: Ubiquinone/menaquinone biosynthesis C-methyltransferase UbiE, gene ubiE (BMASAVP1_A2760), UniProt A1V753, EC 2.1.1.163, 2.1.1.201
  a 2-demethylmenaquinol + S-adenosyl-L-methionine = a menaquinol + S-adenosyl-L-homocysteine + H(+) [RHEA:42640]
  a 2-methoxy-6-(all-trans-polyprenyl)benzene-1,4-diol + S-adenosyl-L-methionine = a 5-methoxy-2-methyl-3-(all-trans-polyprenyl)benzene-1,4-diol + S-adenosyl-L-homocysteine + H(+) [RHEA:28286]
  Evidence for the pathway: by sequence model
